Data on one enzyme class from the literature (BRENDA)

Yagi, S.; Kobayahi, K.; Sonoyama, T. Purification and properties of 5-keto-D-fructose reductase from a mutant strain derived from Corynebacterium sp. (1989), J. Ferment. Bioeng., 67, 212-214.
Organisms: Corynebacterium sp.
Substrates and products: 5-keto-D-fructose + NADPH => L-sorbose + NADP+
Cofactors: no activity with NADH; NADPH
KM: 5.9 mM for 5-keto-D-fructose (pH 7.0, 30°C)
Specific activity: 67.3 µmol/min/mg
Subunits: monomer (1 * 33000, SDS-PAGE)
Molecular weight: 33000 Da (gel filtration)
pH optimum: 6-7
pH range: 5-9 (pH 5: about 20% of activity maximum, pH 9: about 35% of activity maximum)
Temperature range: 38 °C (activity decreases gradually with increasing temperature from 0°C to 27°C, falls rapidly above 27°C and is completely lost at 38°C)
Purification: ammonium sulfate precipitation, DEAE-Sepharose-, Gel Red A-, Phenyl Sepharose column chromatography

Englard, S.; Avigad, G. 5-keto-D-Fructose reductase from yeast (1975), Methods Enzymol., 41B, 132-138.
Organisms: Bacillus subtilis, Bacillus subtilis 168-2, Brevibacillus brevis, Cyberlindnera jadinii, Enterobacter cloacae, Klebsiella aerogenes, no activity in Candida tropicalis, Priestia megaterium, Proteus vulgaris, Gluconobacter oxydans, Saccharomyces cerevisiae
Substrates and products: 5-keto-D-fructose + NADPH => L-sorbose + NADP+ [Saccharomyces cerevisiae]; 5-keto-D-fructose 1-phosphate + NADPH -> L-sorbose 1-phosphate + NADP+ (low activity, maximal rate of 1.8% that observed for 5-keto-D-fructose) [Saccharomyces cerevisiae]
Cofactors: NADH [Gluconobacter oxydans]; NADPH [Saccharomyces cerevisiae]
Inhibitors (-): NADP+ (competitive inhibitor) [Saccharomyces cerevisiae]; p-hydroxymercuribenzoate (0.4 mM and 1 mM inhibit activity to 21% and 41% respectively) [Saccharomyces cerevisiae]
KM: 0.046 mM for NADPH (pH 7.5, 30°C) [Saccharomyces cerevisiae]; 0.29 mM for 5-Keto-D-fructose 1-phosphate [Saccharomyces cerevisiae]; 1 mM for 5-keto-D-fructose (pH 7.5, 30°C) [Saccharomyces cerevisiae]
Specific activity: 28.4 µmol/min/mg [Saccharomyces cerevisiae]
pH optimum: 7.4 (assay at) [Saccharomyces cerevisiae]; 7.4-8.5 (Tris-acetate buffer) [Saccharomyces cerevisiae]
Temperature optimum: 30 °C (assay at) [Saccharomyces cerevisiae]
Storage: 4°C, purified preparations, stable for at least 4 months [Saccharomyces cerevisiae]
Purification: ammonium sulfate precipitation, affinity chromatography, ion exchange chromatography [Saccharomyces cerevisiae]

Englard, S.; Kaysen, G.; Avigad, G. 5-keto-D-Fructose. VI. A specific reduced nicotinamide adenine dinucleotide phosphate-linked reductase from yeast (1970), J. Biol. Chem., 245, 1311-1318.
Organisms: Bacillus subtilis, Bacillus subtilis 168-2, Brevibacillus brevis, Cyberlindnera jadinii, Enterobacter cloacae, Gluconobacter cerinus, Klebsiella aerogenes, no activity in Bacillus cereus, no activity in Candida tropicalis, no activity in Escherichia coli K12, Priestia megaterium, Proteus vulgaris, Gluconobacter oxydans, Saccharomyces cerevisiae
Substrates and products: 5-keto-D-fructose + NADPH => L-sorbose + NADP+ [Saccharomyces cerevisiae]; 5-keto-D-fructose 1-phosphate + NADPH -> L-sorbose 1-phosphate + NADP+ (low activity, maximal rate of 1.8% that observed for 5-keto-D-fructose) [Saccharomyces cerevisiae]
Cofactors: NADPH (stereospecific transfer of hydrogen from the A side of reduced pyridine to the ketohexose substrate) [Saccharomyces cerevisiae]
Inhibitors (-): NADP+ (competitive inhibitor) [Saccharomyces cerevisiae]; p-hydroxymercuribenzoate (0.4 mM and 1 mM inhibit activity to 21% and 41% respectively) [Saccharomyces cerevisiae]
KM: 0.046 mM for NADPH (pH 7.5, 30°C) [Saccharomyces cerevisiae]; 0.29 mM for 5-Keto-D-fructose 1-phosphate [Saccharomyces cerevisiae]; 1 mM for 5-keto-D-fructose (pH 7.5, 30°C) [Saccharomyces cerevisiae]
Specific activity: 28.4 µmol/min/mg [Saccharomyces cerevisiae]
pH optimum: 7.4-8.5 (Tris-acetate buffer) [Saccharomyces cerevisiae]
pH range: 5.5-10.2 (pH 5.5 and 10.2: about 30% of activity maximum) [Saccharomyces cerevisiae]
Purification: ammonium sulfate precipitation, affinity chromatography, ion exchange chromatography [Saccharomyces cerevisiae]

Salvucci, M.E.; Hendrix, D.L.; Wolfe, G.R. Effect of high temperature on the metabolic process affecting sorbitol synthesis in the silverleaf whitefly, Bemisia argentifolii (1999), J. Insect Physiol., 45, 21-27.
Organisms: Bemisia argentifolii
Natural substrates and products: fructose + NADPH -> sorbitol + NADP+ (sorbitol synthesis)
Substrates and products: fructose + NADPH -> sorbitol + NADP+
Cofactors: NADPH
KM: 600 mM for fructose
Specific activity: 0.77 µmol/min/mg (+/-0.05, at 30°C); 1.25 µmol/min/mg (+/-0.08, at 42°C)
Temperature optimum: 40-55 °C
Temperature range: 25-41 °C (sorbitol content increases in a temperature dependent manner)

Wolfe, G.R.; Smith, C.A.; Hendrix, D.L.; Salvucci, M.E. Molecular basis for thermoprotection in Bemisia: structural differences between whitefly ketose reductase and other medium-chain dehydrogenases/reductases (1999), Insect Biochem. Mol. Biol., 29, 113-120.
Organisms: Bemisia argentifolii
Substrates and products: fructose + NADPH -> sorbitol + NADP+
Cofactors: NADPH (almost exclusive preference/requirement for NADPH)
Metals and ions: Zn2+ (catalytical and structural zinc-coordinating residues)
Variants: addition of Arg and loss of Asp decrease the electric potential of the adenosine ribose-binding-pocket, creating an environment favorable for NADPH-binding, the replacement of an Asp with an Ala and the adjacent Leu with an Arg change the potential
Subunits: tetramer (4 * 38700, SDS-PAGE); tetramer (4 * 39000, recombinant enzyme, SDS-PAGE)
Molecular weight: amino acid sequence has 60% identity with sheep liver, 41% with Bombyx mori sorbitol dehydrogenase and 21% with horse liver alcohol dehydrogenase; 38160 Da (calculation from polypeptide sequence of 352 amino acids); 38700 Da (4 * 38700, SDS-PAGE); 39000 Da (4 * 39000, recombinant enzyme, SDS-PAGE)
Temperature range: 25-41 °C (sorbitol content increases in a temperature dependent manner)
Cloning: expressed in Escherichia coli XL1-Blue

Banfield, M.J.; Salvucci, M.E.; Baker, E.N.; Smith, C.A. Crystal structure of the NADP(H)-dependent ketose reductase from Bemisia argentifolii at 2.3 A resolution (2001), J. Mol. Biol., 306, 239-250.
Organisms: Bemisia argentifolii
Substrates and products: fructose + NADPH -> sorbitol + NADP+
Cofactors: NADP+; NADPH
Metals and ions: phosphate (in active site, likely position for the adenyl phasphate of NADP(H)); Zn2+ (catalytical, conserved sites of the sorbitol dehydrogenase sub-family)
Subunits: tetramer
Molecular weight: monomer has a very similar fold to the alcohol dehydrogenases

Salvucci, M.E.; Wolfe, G.R.; Hendrix, D.L. Purification and properties of an unusual NADPH-dependent ketose reductase from the silverleaf whitefly (1998), Insect Biochem. Mol. Biol., 28, 357-363.
Organisms: Bemisia argentifolii
Substrates and products: fructose + NADPH <=> sorbitol + NADP+
Cofactors: NADP+ (almost exclusive requirement); NADPH (almost exclusive preference/requirement for NADPH)
Source tissue: egg; nymph
Subunits: tetramer (4 * 38700, SDS-PAGE)
Molecular weight: structural similarity of enzyme to sorbitol dehydrogenase; 38700 Da (4 * 38700, SDS-PAGE)
pH optimum: 7 (for ketose reduction); 9 (above, for sorbitol oxiation)
Temperature optimum: 45 °C (for ketose reduction); 50 °C (for sorbitol oxidation)

Schiessl, J.; Kosciow, K.; Garschagen, L.S.; Hoffmann, J.J.; Heymuth, J.; Franke, T.; Deppenmeier, U. Degradation of the low-calorie sugar substitute 5-ketofructose by different bacteria (2021), Appl. Microbiol. Biotechnol., 105, 2441-2453 .
Organisms: Clostridium pasteurianum, Clostridium pasteurianum DSM 525
Natural substrates and products: L-sorbose + NADP+ -> 5-dehydro-D-fructose + NADPH + H+ [Clostridium pasteurianum, Clostridium pasteurianum DSM 525]
Substrates and products: 1-phenyl-1,2-propandione + NADP+ 14.8% of the specific activity as compared to 5-dehydro-D-fructose; products: (not stated) [Clostridium pasteurianum, Clostridium pasteurianum DSM 525]; 5-dehydro-D-fructose + NADPH + H+ -> L-sorbose + NADP+ [Clostridium pasteurianum, Clostridium pasteurianum DSM 525]; diacetyl + NADP+ 38% of the specific activity as compared to 5-dehydro-D-fructose; products: (not stated) [Clostridium pasteurianum, Clostridium pasteurianum DSM 525]; L-sorbose + NADP+ -> 5-dehydro-D-fructose + NADPH + H+ [Clostridium pasteurianum, Clostridium pasteurianum DSM 525]; pyruvaldehyde + NADP+ 5% of the specific activity as compared to 5-dehydro-D-fructose; products: (not stated) [Clostridium pasteurianum, Clostridium pasteurianum DSM 525]
Cofactors: NADPH [Clostridium pasteurianum]
Function: metabolism an important function in the degradation of this substrate and might be responsible for the formation of fructose, which is then channelled into the central metabolism of Clostridium pasteurianum Clostridium pasteurianum [Clostridium pasteurianum]
Subunits: homotetramer 4 * 35000, SDS-PAGE [Clostridium pasteurianum]
Molecular weight: 35900 molecular mass including Strep-tag [Clostridium pasteurianum]
Temperature optimum: 40 [Clostridium pasteurianum]
Cloning: heterologously overproduced in Escherichia coli [Clostridium pasteurianum]
KM (mM): 1.3 5-dehydro-D-fructose pH and temperature not specified in the publication [Clostridium pasteurianum]; 12.4 NADPH pH and temperature not specified in the publication [Clostridium pasteurianum]
Specific activity (µmol/min/mg): 48.9 pH and temperature not specified in the publication [Clostridium pasteurianum]
kcat (1/s): 29.3 5-dehydro-D-fructose pH and temperature not specified in the publication [Clostridium pasteurianum]
pH Optimum: 6 [Clostridium pasteurianum]

Enzyme: EC 1.1.1.123: sorbose 5-dehydrogenase (NADP+).
Synonyms: 5-keto-D-fructose reductase, 5-ketofructose reductase, AJA48273.1, CP-AKR, reduced nicotinamide adenine dinucleotide phosphate-linked reductase, sorbose (nicotinamide adenine dinucleotide phosphate) dehydrogenase
Yagi 1989, Protein: mutant strain, SHS 752001
Englard 1975, Protein: var. aterneum; 168-2 [Bacillus subtilis]; 168-2 [Bacillus subtilis 168-2]; 9999 [Brevibacillus brevis]; Acetobacter melanogenus [Gluconobacter oxydans]; Boehringer, baker's and brewer's yeast [Saccharomyces cerevisiae]
Englard 1970, Protein: var. aterneum; 168-2 [Bacillus subtilis]; 168-2 [Bacillus subtilis 168-2]; 9999 [Brevibacillus brevis]; Acetobacter melanogenus [Gluconobacter oxydans]; Boehringer, baker's and brewer's yeast [Saccharomyces cerevisiae]
Salvucci 1999, Protein: adult silverleaf whitefly
Wolfe 1999, Protein: adult silverleaf whitefly
Banfield 2001, Protein: adult silverleaf whitefly
Salvucci 1998, Protein: adult silverleaf whitefly
Schiessl 2021, Protein: .1 [Clostridium pasteurianum, Clostridium pasteurianum DSM 525]
Schiessl 2021, Names used: AJA48273.1 [Clostridium pasteurianum]; CP-AKR [Clostridium pasteurianum]